Reaction: 2-Hydroxyhepta-2-4-dienedioate = 2-Oxohept-3-ene-1,7-dioate
Not balanced or not checked.
Compounds:
- 2-Hydroxyhepta-2-4-dienedioate (MNXM146251; biggM:2hh24dd)
- 2-Oxohept-3-ene-1,7-dioate (MNXM727978; biggM:2ohed)

The same reaction in each source database:
- BiGG: 2-Oxohept-3-ene-1,7-dioate = 2-Hydroxyhepta-2-4-dienedioate

Names: 2-hydroxyhepta-2,4-diene-1,7-dioate isomerase

Source identifiers: BiGG HHDDI
MetaNetX MNXR143163
